Reaction: mannose-(inositol-P)2-ceramide, ceramide-2 (26C), yeast-specific (MNXM12205) + 1,2-Diacylglycerol, yeast-specific (MNXM90149) = 1-Phosphatidyl-myo-inositol (MNXM730340) + mannose-inositol phosphorylceramide, ceramide-2 (26C), yeast-specific (MNXM8861)
Not balanced or not checked.
Compounds:
- mannose-(inositol-P)2-ceramide, ceramide-2 (26C), yeast-specific (MNXM12205; seedM:cpd15256)
- 1,2-Diacylglycerol, yeast-specific (MNXM90149; seedM:cpd15192)
- 1-Phosphatidyl-myo-inositol (MNXM730340; seedM:cpd11822)
- mannose-inositol phosphorylceramide, ceramide-2 (26C), yeast-specific (MNXM8861; seedM:cpd15262)

The same reaction in each source database:
- ModelSEED: 0.01 1-Phosphatidyl-myo-inositol + 0.01 mannose-inositol phosphorylceramide, ceramide-2 (26C), yeast-specific = 0.01 1,2-Diacylglycerol, yeast-specific + 0.01 mannose-(inositol-P)2-ceramide, ceramide-2 (26C), yeast-specific

Names: mannose-(inositol-P)2-ceramide synthase (ceramide-2, 24C), yeast-specific; MIP2CS226_SC

Source identifiers: ModelSEED rxn09590
MetaNetX MNXR144664
